Slc35f6 (MGI:MGI:1922169)
Organism: Mus musculus
Type: Gene Ontology causal activity model

Annotated activities:
- Slc35f6 has no recorded molecular function [GO_REF:0000015]
Other statements:
- Slc35f6 (located in lysosome) [PMID 16367739]